Organism: Halobacterium salinarum (strain ATCC 29341 / DSM 671 / R1)

Sub-pathway: D-ribose 5-phosphate from D-ribulose 5-phosphate (non-oxidative stage)
Step 1 of 1: Ribose-5-phosphate isomerase A, gene rpiA (OE_4185F), UniProt B0R7H0, EC 5.3.1.6
  aldehydo-D-ribose 5-phosphate = D-ribulose 5-phosphate [RHEA:14657]
  Evidence for the pathway: by sequence model

Pathway: pentose phosphate pathway (carbohydrate degradation) in Halobacterium salinarum (strain ATCC 29341 / DSM 671 / R1).
